EC 3.1.2.13: S-succinylglutathione hydrolase (BRENDA)

Protein in Homo sapiens: studied in [Uotila 1973, Uotila 1979a, Uotila 1979b]
Natural substrates and products in Homo sapiens: S-succinylglutathione + H2O -> ? [Uotila 1973, Uotila 1979a, Uotila 1979b]
Substrates and products in Homo sapiens: S-succinylglutathione + H2O -> glutathione + succinate [Uotila 1973, Uotila 1979a]; S-succinylglutathione + H2O -> glutathione + succinate (highly specific) [Uotila 1979b]
Inhibitors (-) in Homo sapiens: 2,4,6-Trinitrobenzene sulfonate [Uotila 1979b]; 5,5'-dithiobis(2-nitrobenzoate) [Uotila 1979b]; HgCl2 [Uotila 1979b]
Specific activity in Homo sapiens: 3150 µmol/min/mg [Uotila 1979b]
Source tissue in Homo sapiens: liver [Uotila 1973, Uotila 1979b]; erythrocyte [Uotila 1979a]
Subunits in Homo sapiens: monomer (1 * 18000, SDS-PAGE) [Uotila 1979b]
Molecular weight in Homo sapiens: 18000 Da (gel filtration, sedimentation equilibrium centrifugation, SDS-PAGE) [Uotila 1979b]
pH optimum in Homo sapiens: 6.5-6.7 [Uotila 1979b]
Temperature optimum in Homo sapiens: 25 °C [Uotila 1979b]

References:
[Uotila 1973] Uotila, L. Preparation and assay of glutathione thiol esters. Survey of human liver glutathione thiol esterases (1973), Biochemistry, 12, 3938-3943.
[Uotila 1979a] Uotila, L. Glutathione thiol esterases of human red blood cells. Fractionation by gel electrophoresis and isoelectric focusing (1979), Biochim. Biophys. Acta, 580, 277-288.
[Uotila 1979b] Uotila, L. Purification and properties of S-succinylglutathione hydrolase from human liver (1979), J. Biol. Chem., 254, 7024-7029.